Caption: A schematic model of dengue 2 virus (DENV2) infection in mosquito cells, showing the PERK-mediated modulating web involved in dynamic protein synthesis, cell survival and virus replication in cells derived from the mosquito vector. Virus-induced unfolded protein response (UPR) generally activates the PERK signal pathway. Subsequently, global cellular proteins are shut down via impairment of the recruitment of ribosomes binding to the mRNA 5′-cap structure. In the meantime, reduction of endoplasmic reticular (ER) stress helps infected cells survive continuous amplification of the virus as a result of activating antioxidant defense and anti-apoptotic effects. Yellow: virus infection initiates the UPR and its downstream pathway; Light green: Cellular response to the virus-induced UPR; Light red: Cell fate in response to virus infection; Orange red: Protein translation regulation by the virus infection.
Paper: PERK Signal-Modulated Protein Translation Promotes the Survivability of Dengue 2 Virus-Infected Mosquito Cells and Extends Viral Replication. Jiun-Nan Hou, et al. Viruses. 2017 Sep;9(9):262. PMC5618028, F10
Pathway figure: A schematic model of dengue 2 virus (DENV2) infection in mosquito cells, showing the PERK-mediated modulating web involved in dynamic protein synthesis, cell survival and virus replication in cells derived from the mosquito vector
